Organism: Homo sapiens
Source: PhosphoSitePlus regulatory sites

Modified sites with a known effect (5):
- K125 acetylation: KDVENGGkDKPPQPG | function: molecular association, regulation | process: transcription, induced | protein binding: BRD2 (induced) | PMID 32398865
- K167 sumoylation: VKLFKLIkTENPAEK | process: transcription, inhibited | PMID 20637912
- T194 phosphorylation: SVIKFVTtPSKKPPV | process: cell growth, induced; transcription, induced | PMID 26028036
- S381 phosphorylation: IHFWSTLsPVAPLSP | process: transcription, induced | PMID 9130707
- S387 phosphorylation: LSPVAPLsPARLQGA | process: cell growth, induced; transcription, induced | PMID 26028036; 9130707

Protein: ELK4 (ETS transcription factor ELK4)
Protein type: DNA-binding; Transcription, coactivator/corepressor
UniProt: P28324
